BHC (BRAF histone deacetylase complex (BRAF-HDAC))
Signalling relations curated in SPIKE. Organism: Homo sapiens.
Purifying the BRCA2-BRAF35 complex (Cell 104, 247-257)
revealed that a portion of BRAF35 is in a complex devoid of BRCA2.

- Complex with members: HMG20B, HDAC1, HDAC2, KDM1A, PHF21A, RCOR1